isopentenyl phosphate kinase (IPK) (EC 2.7.4.26): catalytic mechanism

Isopentenyl phosphate kinase belongs to the amino acid kinase (AAK) superfamily and catalyses the phosphorylation reactions that yield isopentenyl diphosphate. It is both a magnesium ion- and ATP-dependent enzyme. Isopentenyl diphosphate is an attractive alternative to the common non-renewable fuels and hence research on this enzyme provides a promising approach for the production of renewable and environmentally friendly biofuels.
Reference protein: Isopentenyl phosphate kinase, Ta0103 (Q9HLX1) of Thermoplasma acidophilum (strain ATCC 25905 / DSM 1728 / JCM 9062 / NBRC 15155 / AMRC-C165)
Reaction: ATP(4-) (CHEBI:30616) + isopentenyl phosphate(2-) (CHEBI:65078) => ADP(3-) (CHEBI:456216) + isopentenyl diphosphate(3-) (CHEBI:128769)

Mechanism proposal 1 (rating 3 of 3): The reaction proceeds through a single SN2 step where the phosphate of isopentenyl phosphate attacks the terminal phosphate of ATP.
Step 1. ATP performs a nucleophilic attack on isopentenyl phosphate, forming isopentenyl diphosphate.
Chemical components: bimolecular nucleophilic addition, overall reactant used, overall product formed
References: Reaction Mechanism of Isopentenyl Phosphate Kinase: A QM/MM Study. (PMID:29155589); Mutation of archaeal isopentenyl phosphate kinase highlights mechanism and guides phosphorylation of additional isoprenoid monophosphates. (PMID:20392112); Phosphorylation Mechanism of N-Acetyl-l-glutamate Kinase, a QM/MM Study. (PMID:30848915); doi:10.2210/pdb3lkk/pdb

Catalytic residues:
- Lys5 (Lys5 in PDB 3lkk chain A, CATH 3.40.1160.10): electrostatic stabiliser, transition state stabiliser
- Lys14 (Lys14 in PDB 3lkk chain A, CATH 3.40.1160.10): electrostatic stabiliser, transition state stabiliser
- Lys205 (Lys205 in PDB 3lkk chain A, CATH 3.40.1160.10): electrostatic stabiliser, transition state stabiliser
- His50 (His50 in PDB 3lkk chain A, CATH 3.40.1160.10): electrostatic interaction, electrostatic stabiliser, transition state stabiliser
- Asp144 (Asp144 in PDB 3lkk chain A, CATH 3.40.1160.10): electrostatic stabiliser, transition state stabiliser
- Thr163 (Thr163 in PDB 3lkk chain A, CATH 3.40.1160.10): hydrogen bond donor, transition state stabiliser
- Gly45 (Gly45 in PDB 3lkk chain A, CATH 3.40.1160.10), main-N: hydrogen bond donor, transition state stabiliser
- Gly8 (Gly8 in PDB 3lkk chain A, CATH 3.40.1160.10), main-N: hydrogen bond donor, transition state stabiliser
